Pro-viral and antiviral roles of TRIM6
TRIM Proteins in Host Defense and Viral Pathogenesis. Maria I. Giraldo, et al. Curr Clin Microbiol Rep. 2020 Aug 8 :1-14. PMC7414267, Fig. 2

Pro-viral and antiviral roles of TRIM6. a TRIM6 facilities the ubiquitination (white circles with Ub) of Ebola virus (EBOV) VP35 at lysine residue 309 (K309). This ubiquitination at K309 augments the EBOV VP35’s polymerase co-factor activity in the presence of TRIM6. b Upon virus infection, viral RNA in the cytoplasm triggers the activation of RIG-I-like receptors, including RIG-I and MDA-5, to trigger downstream type-I interferon (IFN-I) induction. TRIMs 6 and 25 both participate in the IFN-I pathway. TRIM6 promotes the synthesis of unanchored K48-linked polyubiquitin chains which act as a scaffold for IKKɛ oligomerization promoting its kinase activity and downstream functions in IFN-I induction and signaling, and TRIM6 regulates that expression of a vesicle-associated protein, VAMP8, which has been shown to promote JAK1 phosphorylation downstream of IFN-I signaling. TRIM25 facilities the covalent conjugation of K63-linked polyubiquitin to RIG-I to promote RIG-I’s activity. The viral antagonism (red arrows) of these TRIMs’ function has been described for EBOV VP35 and Nipah virus (NiV) accessory protein V (V) and matrix protein (M). In addition to the antagonism of TRIMs, these viral proteins also target additional steps of the IFN-I pathways, including NiV-V antagonism of MDA5 and STAT1 and EBOV antagonism of IKKɛ- and TBK1-mediated phosphorylation of IRF3

Automatic matches of the figure's words to Homo sapiens gene names (unchecked): TRIM6, IFNAR1, IFNAR2, VAMP8, TRIM25, MAVS, STAT2, TBK1, IRF3, TYK2, JAK1
